Organism: Bordetella petrii (strain ATCC BAA-461 / DSM 12804 / CCUG 43448 / CIP 107267 / Se-1111R)

Sub-pathway: D-alanine from L-alanine
Step 1 of 1: Alanine racemase, gene alr (Bpet3162), UniProt A9IU63, EC 5.1.1.1
  L-alanine = D-alanine [RHEA:20249]
  Cofactors: pyridoxal 5'-phosphate
  Function: Catalyzes the interconversion of L-alanine and D-alanine. May also act on other amino acids.
  Evidence for the pathway: by sequence model

Pathway: D-alanine biosynthesis (amino-acid biosynthesis) in Bordetella petrii (strain ATCC BAA-461 / DSM 12804 / CCUG 43448 / CIP 107267 / Se-1111R).
